MTOR signaling pathway
Current and Future Treatment Strategies for Patients with Advanced Hepatocellular Carcinoma: Role of mTOR Inhibition. Richard S. Finn. Liver Cancer. 2012 Nov;1(3-4):247-256. PMC3760459, F1

The mTOR signaling pathway. Reproduced with permission from Al-Batran et al. [].
